Organism: Escherichia coli O17:K52:H18 (strain UMN026 / ExPEC)

Sub-pathway: pyridoxine 5'-phosphate from D-erythrose 4-phosphate
Step 1 of 5: D-erythrose-4-phosphate dehydrogenase, gene epd (ECUMN_3272), UniProt B7N7H3, EC 1.2.1.72
  D-erythrose 4-phosphate + NAD(+) + H2O = 4-phospho-D-erythronate + NADH + 2 H(+) [RHEA:12056]
  Location: Cytoplasm
  Function: Catalyzes the NAD-dependent conversion of D-erythrose 4-phosphate to 4-phosphoerythronate.
  Evidence for the pathway: by sequence model
Step 2 of 5: Erythronate-4-phosphate dehydrogenase, gene pdxB (ECUMN_2660), UniProt B7N5T2, EC 1.1.1.290
  4-phospho-D-erythronate + NAD(+) = (R)-3-hydroxy-2-oxo-4-phosphooxybutanoate + NADH + H(+) [RHEA:18829]
  Location: Cytoplasm
  Evidence for the pathway: by sequence model
Step 3 of 5: Phosphoserine aminotransferase, gene serC (ECUMN_1100), UniProt B7NAQ6, EC 2.6.1.52
  O-phospho-L-serine + 2-oxoglutarate = 3-phosphooxypyruvate + L-glutamate [RHEA:14329]
  4-(phosphooxy)-L-threonine + 2-oxoglutarate = (R)-3-hydroxy-2-oxo-4-phosphooxybutanoate + L-glutamate [RHEA:16573]
  Cofactors: pyridoxal 5'-phosphate
  Location: Cytoplasm
  Evidence for the pathway: by sequence model
Step 4 of 5: 4-hydroxythreonine-4-phosphate dehydrogenase, gene pdxA (ECUMN_0054), UniProt B7N7S7, EC 1.1.1.262
  4-(phosphooxy)-L-threonine + NAD(+) = 3-amino-2-oxopropyl phosphate + CO2 + NADH [RHEA:32275]
  Cofactors: Zn(2+), Mg(2+), Co(2+)
  Location: Cytoplasm
  Function: Catalyzes the NAD(P)-dependent oxidation of 4-(phosphooxy)-L-threonine (HTP) into 2-amino-3-oxo-4-(phosphooxy)butyric acid which spontaneously decarboxylates to form 3-amino-2-oxopropyl phosphate (AHAP).
  Evidence for the pathway: by sequence model

Pathway: pyridoxine 5'-phosphate biosynthesis (cofactor biosynthesis) in Escherichia coli O17:K52:H18 (strain UMN026 / ExPEC).
